MNXR164402: reaction in the MetaNetX namespace

Reaction: a flavone (MNXM727066) + a reduced flavin (MNXM728238) + O2 (MNXM735438) = an oxidized flavin (MNXM729100) + a 5'-hydroxyflavone (MNXM743768) + H2O (WATER)
Not balanced or not checked.
Compounds:
- a flavone (MNXM727066; metacycM:Flavones), C15O2*10, charge 0, SMILES [*]C1=C([*])C([*])=C(C2=C([*])C(=O)C3=C([*])C([*])=C([*])C([*])=C3O2)C([*])=C1[*]
- a reduced flavin (MNXM728238; chebi:62787), C12H11N4O2*, charge 0, SMILES [*]N1C2=CC(C)=C(C)C=C2NC2=C1NC(=O)NC2=O
- O2 (MNXM735438; chebi:15379), O2, charge 0, SMILES O=O
- an oxidized flavin (MNXM729100; chebi:60531), C12H8N4O2*, charge -1, SMILES [*]N1C2=CC(C)=C(C)C=C2N=C2C(=O)[N-]C(=O)N=C21
- a 5'-hydroxyflavone (MNXM743768; metacycM:5prime-Hydroxy-Flavones), C15HO3*9, charge 0, SMILES [*]C1=C([*])C([*])=C2C(=O)C([*])=C(C3=C([*])C(O)=C([*])C([*])=C3[*])OC2=C1[*]
- H2O (WATER; mnx:WATER), H2O, charge 0, SMILES [H]O[H]
EC numbers: 1.14.14.M29

The same reaction in each source database:
- MetaCyc RXN-19655: a flavone + a reduced [NADPH-hemoprotein reductase] + dioxygen => a 5'-hydroxyflavone + an oxidized [NADPH-hemoprotein reductase] + H2O
